Caption: NNG biosynthetic pathway. Proposed N-oxidation steps that have not been biochemically validated herein or in reference 7 are shown in dashed arrows
Paper: Hydrazinoacetic acid is a biosynthetic precursor of the bacterially produced nitramine, N-nitroglycine. Gabriel Padilla, et al. Appl Environ Microbiol. 2026 Jun;92(6). PMC13274452, F7
Pathway figure: NNG biosynthetic pathway
